OptFlux repository model iVS941: Amino sugar and nucleotide sugar metabolism
Organism: Methanosarcina acetivorans C2A
4 reactions and 4 genes.
The model file names no subsystems; reactions are grouped by the subsystem or pathway that their identifiers have in BiGG, VMH, KEGG or MetaCyc, so a group may be only a fragment of its pathway.

reaction | equation | compartment | EC | gene rule | PMID
UTP N acetyl alpha D glucosamine 1 phosphate uridylyltransferase | UTP + N Acetyl alpha D glucosamine 1 phosphate ⇌ Diphosphate + UDP N acetyl D glucosamine | cytosol | - | MA_RS06925 [MA1335] | -
UTP alpha D hexose 1 phosphate uridylyltransferase | UDPgalactose + 2 NAD+ + H2O ⇌ UDP D galacturonate + 2 Nicotinamide adenine dinucleotide reduced + 2 H | cytosol | - | MA_RS02175 [MA0415] | -
CTP N acetylneuraminate cytidylyltransferase | CTP + N Acetylneuraminate ⇌ Diphosphate + CMP N acetylneuraminate | cytosol | - | MA_RS19620 [MA3766] | -
phosphoenolpyruvate N acetyl D mannosamine | N Acetylneuraminate + Phosphate ⇌ acmana + Phosphoenolpyruvate + H2O | cytosol | - | MA_RS19625 [MA3767] | -

Genes: MA_RS06925, MA_RS02175, MA_RS19620, MA_RS19625